RutR regulon
Rhizobium etli CFN 42, RegPrecise 3

Biological process: Pyrimidine utilization
Effector: Uracil
Regulator family: TetR
Regulator locus tag: RHE_CH03289
Regulog: RutR - Rhizobiales
Regulator type: Transcription factor
Regulation mode: repressor
Size: 20 genes in 5 operons
Method: comparative genomics reconstruction; positions are relative to the first gene's start codon

Regulated operons:
- pytM-pytH-pytN-pytO-pytQ-codA. Site: TTTGAACCAGATGGTAAAAA at -32 (score 5.2). Genes: pytM (RHE_PB00102): Predicted pyrimidine ABC transporter, substrate-binding protein; pytH (RHE_PB00103): Predicted hydrolase; pytN (RHE_PB00104): Predicted pyrimidine ABC transporter, ATP-binding protein; pytO (RHE_PB00105): Predicted pyrimidine ABC transporter, permease protein 1; pytQ (RHE_PB00106): Predicted pyrimidine ABC transporter, permease protein 2; codA (RHE_PB00107): Cytosine deaminase (EC 3.5.4.1).
- pydX-pydA. Site: ATTTTACCGTTTGATAAATT at -77 (score 5.6). Genes: pydX (RHE_CH03277): Pyridine nucleotide-disulphide oxidoreductase associated with reductive pyrimidine catabolism; pydA (RHE_CH03278): Dihydropyrimidine dehydrogenase [NADP+] (EC 1.3.1.2).
- pntD-pntA-pntB-pntC-cdd-deoD-deoC-deoA. Site: TCTTTACCGCCTGAAAAATT at -154 (score 4.8). Genes: pntD (RHE_CH00187): Predicted nucleoside ABC transporter, substrate-binding protein; pntA (RHE_CH00188): Predicted nucleoside ABC transporter, ATP-binding protein; pntB (RHE_CH00189): Predicted nucleoside ABC transporter, permease protein 1; pntC (RHE_CH00190): Predicted nucleoside ABC transporter, permease protein 2; cdd (RHE_CH00191): Cytidine deaminase (EC 3.5.4.5); deoD (RHE_CH00192): Purine nucleoside phosphorylase (EC 2.4.2.1); deoC (RHE_CH00193): Deoxyribose-phosphate aldolase (EC 4.1.2.4); deoA (RHE_CH00194): Thymidine phosphorylase (EC 2.4.2.4).
- rutR. Site: ATTTGACCGATTGGTAAACA at -163 (score 5.9). Genes: rutR (RHE_CH03289): Transcriptional regulator RutR of pyrimidine catabolism, TetR family.
- pydC-RL3717-pydB. Site: TGTTTACCAATCGGTCAAAT at -156 (score 5.6). Genes: pydC (RHE_CH03290): Beta-ureidopropionase (EC 3.5.1.6); RL3717 (RHE_CH03291): Hypothetical protein; pydB (RHE_CH03292): Dihydropyrimidinase (EC 3.5.2.2).
